Aclarubicin
organism not stated, Comparative Toxicogenomics Database, MeSH D015250

Aclarubicin results in decreased activity of protein:
- NR3C1 (PMID 19255438)

Aclarubicin affects the splicing of mRNA:
- SMN2 (PMID 21819082)

Effects on cell and tissue processes:
- [Aclarubicin binds to Iron] which results in increased positive regulation of reactive oxygen species biosynthetic process (PMID 25920575)
- [[Aclarubicin binds to Iron] which results in increased positive regulation of reactive oxygen species biosynthetic process] which results in increased abundance of Hydroxyl Radical (PMID 25920575)
